Pentose phosphate pathway in Pyrococcus furiosus (strain ATCC 43587 / DSM 3638 / JCM 8422 / Vc1)

Class: Carbohydrate degradation

Sub-pathway: D-ribose 5-phosphate from D-ribulose 5-phosphate (non-oxidative stage)
Step 1 of 1: Ribose-5-phosphate isomerase A, gene rpiA (PF1258), UniProt Q8U1F0, EC 5.3.1.6
  aldehydo-D-ribose 5-phosphate = D-ribulose 5-phosphate [RHEA:14657]
  Function: Catalyzes the reversible conversion of ribose-5-phosphate to ribulose 5-phosphate.
  Evidence for the pathway: by sequence model
